MNXR122366: reaction in the MetaNetX namespace

Reaction: isopimaradiene-diol (MNXM11922) + an oxidized flavin (MNXM729100) + H2O (WATER) = a reduced flavin (MNXM728238) + O2 (MNXM735438) + isopimara-7,15-dienol (MNXM738434)
Not balanced or not checked.
Compounds:
- isopimaradiene-diol (MNXM11922; metacycM:CPD-8727), C20H32O2, charge 0, SMILES C=C[C@@]1(C)CC[C@H]2C(=CCC3[C@](C)(C(O)O)CCC[C@@]32C)C1
- an oxidized flavin (MNXM729100; chebi:60531), C12H8N4O2*, charge -1, SMILES [*]N1C2=CC(C)=C(C)C=C2N=C2C(=O)[N-]C(=O)N=C21
- H2O (WATER; mnx:WATER), H2O, charge 0, SMILES [H]O[H]
- a reduced flavin (MNXM728238; chebi:62787), C12H11N4O2*, charge 0, SMILES [*]N1C2=CC(C)=C(C)C=C2NC2=C1NC(=O)NC2=O
- O2 (MNXM735438; chebi:15379), O2, charge 0, SMILES O=O
- isopimara-7,15-dienol (MNXM738434; chebi:52484), C20H32O, charge 0, SMILES C=C[C@@]1(C)CC[C@H]2C(=CC[C@H]3[C@](C)(CO)CCC[C@]23C)C1
EC numbers: 1.14.14

The same reaction in each source database:
- MetaCyc RXN-8536: isopimara-7,15-dienol + a reduced [NADPH-hemoprotein reductase] + dioxygen => isopimaradiene-diol + an oxidized [NADPH-hemoprotein reductase] + H2O
